scytalidopepsin B (EC 3.4.23.32): catalytic mechanism

Scytalidopepsin-B is a member of a group of fungal pepstatin-insensitive glutamic peptidases known as the eqolsins. The enzyme has been shown to cleave angiotensin II and the oxidised insulin B chain, and operates most efficiently in acidic conditions. The eqolsins show no sequence homology to the well known pepsin-like or retroviral aspartic peptidases.
Reference protein: Scytalidopepsin B,  (P15369) of Scytalidium lignicola (Hyphomycete)
Reaction: Phe-Phe (CHEBI:72723) + water (CHEBI:15377) => 2 L-phenylalanine (CHEBI:17295)

Mechanism proposal 1 (rating 3 of 3): Glu 136 removes a proton from a water molecule which acts as a nucleophile to attack the peptide carbonyl. The tetrahedral intermediate and transition state leading to it is stabilised by hydrogen bonding from the side chain amide of Gln 53. Collapse of the intermediate with protonation of the departing nitrogen by Glu 136 completes the reaction.
Step 1. Glu136 abstracts a proton from water which activates it to nucleophilically attack the carbonyl carbon.
Step 2. The amide nitrogen is protonated by Glu136 which initiates an elimination from the oxyanion which results in the cleavage of the peptide bond.
Chemical components: bimolecular nucleophilic addition, overall product formed, native state of enzyme regenerated, proton transfer, unimolecular elimination by the conjugate base, intermediate collapse, heterolysis, overall reactant used, intermediate formation, rate-determining step
References: Catalytic residues and substrate specificity of scytalidoglutamic peptidase, the first member of the eqolisin in family (G1) of peptidases (PMID:15907842); The molecular structure and catalytic mechanism of a novel carboxyl peptidase from Scytalidium lignicolum (PMID:14993599); Crystal structure of scytalidoglutamic peptidase with its first potent inhibitor provides insights into substrate specificity and catalysis. (PMID:17069854)

Catalytic residues:
- Gln107 (Gln53 in PDB 1s2k chain A, CATH 2.60.120.700): electrostatic stabiliser
- Glu190 (Glu136 in PDB 1s2k chain A, CATH 2.60.120.700): proton acceptor, proton donor
